MNXR119201: reaction in the MetaNetX namespace

Reaction: O-aminobenzaldehyde + H(+) + formate = 2-formamidobenzaldehyde + H2O
Mass and charge balanced.
Compounds:
- O-aminobenzaldehyde (MNXM147240; metacycM:CPD-16172), C7H7NO, charge 0, SMILES NC1=CC=CC=C1C=O
- H(+) (MNXM1; mnx:PROTON), H, charge 1, SMILES [H+]
- formate (MNXM39; chebi:15740), CHO2, charge -1, SMILES [H]C(=O)[O-]
- 2-formamidobenzaldehyde (MNXM4289; chebi:18033), C8H7NO2, charge 0, SMILES O=CNC1=C(C=O)C=CC=C1
- H2O (WATER; mnx:WATER), H2O, charge 0, SMILES [H]O[H]
EC numbers: 3.5.1

The same reaction in each source database:
- MetaCyc RXN-15187: 2-formylaminobenzaldehyde + H2O => O-aminobenzaldehyde + formate + H+
- ModelSEED rxn46801: H2O + 2-Formylaminobenzaldehyde = Formate + H+ + O-aminobenzaldehyde
